CDK5R2: pathway-derived functional interactions
Reactome functional interaction network. Organism: Homo sapiens.

CDK5R2 acts on [activation] NDEL1.
CDK5R2 is functionally linked, without direction, to [same complex, same reaction, shared input] CDK5.
CDK5R2 is functionally linked, without direction, to [same reaction] CDK5R1.